Pathway: LPS lipid A biosynthesis
Organism: Nautilia profundicola (strain ATCC BAA-1463 / DSM 18972 / AmH)

Class: Bacterial outer membrane biogenesis

Member: Bifunctional protein GlmU, gene glmU (NAMH_1163), UniProt B9LAA1, EC 2.7.7.23, 2.3.1.157
  alpha-D-glucosamine 1-phosphate + acetyl-CoA = N-acetyl-alpha-D-glucosamine 1-phosphate + CoA + H(+) [RHEA:13725]
  N-acetyl-alpha-D-glucosamine 1-phosphate + UTP + H(+) = UDP-N-acetyl-alpha-D-glucosamine + diphosphate [RHEA:13509]
  Cofactors: Mg(2+)
  Location: Cytoplasm
  Function: Catalyzes the last two sequential reactions in the de novo biosynthetic pathway for UDP-N-acetylglucosamine (UDP-GlcNAc). The C-terminal domain catalyzes the transfer of acetyl group from acetyl coenzyme A to glucosamine-1-phosphate (GlcN-1-P) to produce N-acetylglucosamine-1-phosphate (GlcNAc-1-P), which is converted into UDP-GlcNAc by the transfer of uridine 5-monophosphate (from uridine 5-triphosphate), a reaction catalyzed by the N-terminal domain.
  Evidence for the pathway: by sequence model
